Regulon: LACR_0766 regulon
Organism: Lactococcus lactis subsp. cremoris SK11
Source: RegPrecise 3
Regulator type: Transcription factor
Regulation mode: repressor
Size: 6 genes in 1 operons
Method: comparative genomics reconstruction; positions are relative to the first gene's start codon
Biological process: Sugar utilization
Regulator family: LacI
Regulator locus tag: LACR_0766
Regulog: LACR_0766 - Streptococcaceae

Regulated operons:
Operon LACR_0761-LACR_0762-LACR_0763-LACR_0764-LACR_0765-LACR_0766
  Site: AGAGTTTAACGTTAAACTAA at -35 (score 6.3)
  LACR_0761: Predicted polysaccharide ABC transporter, permease protein 1
  LACR_0762: Predicted polysaccharide ABC transporter, permease protein 2
  LACR_0763: Predicted polysaccharide ABC transporter, substrate-binding protein
  LACR_0764: Predicted integral membrane protein
  LACR_0765: Predicted maltodextrin glucosidase (EC 3.2.1.20)
  LACR_0766: Predicted sugar utilization transcriptional regulator, LacI family
